12-methyl-tetra-decanoyl-ACP (cpd11515) in ModelSEED biochemistry

formula C26H49N2O8PRS, charge -2, mass 581.0

Formed in:
- NADPH + H+ + 12-methyl-trans-tetra-dec-2-enoyl-ACP <=> NADP + 12-methyl-tetra-decanoyl-ACP (rxn05378, EC 1.3.1.0)
- NADH + H+ + 12-methyl-trans-tetra-dec-2-enoyl-ACP <=> NAD + 12-methyl-tetra-decanoyl-ACP (rxn05437, EC 1.3.1.0)
Consumed in:
- Malonyl-acyl-carrierprotein- + 12-methyl-tetra-decanoyl-ACP <=> CO2 + ACP + 14-methyl-3-oxo-hexa-decanoyl-ACP (rxn05379, EC 2.3.1.0)
- CoA + 2 H+ + 12-methyl-tetra-decanoyl-ACP <=> fa4coa + ACP (rxn05451, EC 2.3.1.0)